Relations of Homo sapiens DGKB in Recon X, through Pathway Commons
The pairs below are inferred automatically from reactions and complexes. Any citations are for those, not for the pair itself.

DGKB catalyses a step that follows the step catalysed by AGPAT1; AGPAT2; AGPAT4; AGPAT5; GPAT4; LPL [PMID 1969408]; MOGAT1; MOGAT2; PLCB3 [PMID 1333955, 1374290, 1376928, 1599430, 1644792, 1705565 and 40 more]; PLCB4 [PMID 1333955, 1644792, 2167438, 2175712, 2550068, 2841328 and 32 more]; PLCD1 [PMID 1333955, 1644792, 2167438, 2175712, 2550068, 2841328 and 33 more]; PLCD3 [PMID 1333955, 1644792, 2167438, 2175712, 2550068, 2841328 and 32 more]; PLCD4 [PMID 1644792, 2167438, 7607669, 7612006, 7633416, 7789993 and 16 more]; PLCE1 [PMID 1333955, 1644792, 2167438, 2175712, 2550068, 2841328 and 32 more]; PLCG1 [PMID 1333955, 1644792, 2167438, 2175712, 2550068, 2841328 and 32 more]; PLCG2 [PMID 1333955, 1374290, 1376928, 1599430, 1644792, 1705565 and 41 more]; PLCH1 [PMID 1333955, 1644792, 2167438, 2175712, 2550068, 2841328 and 32 more]; PLCH2 [PMID 1333955, 1644792, 2167438, 2175712, 2550068, 2841328 and 32 more]; PLCL1 [PMID 1644792, 2167438, 7607669, 7612006, 7633416, 7789993 and 16 more]; PLCXD2 [PMID 1644792, 2167438, 7607669, 7612006, 7633416, 7789993 and 16 more]; PLCZ1 [PMID 1333955, 1644792, 2167438, 2175712, 2550068, 2841328 and 32 more]; PLD2 [PMID 3135804, 9395408, 9582313, 11182251]; SGMS1 [PMID 14685263, 17449912].
DGKB catalyses a step that precedes the step catalysed by CDS1 [PMID 9115637]; CEPT1; CHPT1; DGAT1 [PMID 11481335]; DGAT2 [PMID 11481335]; LPL [PMID 1969408]; PLD2 [PMID 3135804, 11182251]; SELENOI.
DGKB controls consumption of diglyceride; phosphatidate(2-).
DGKB controls production of diglyceride; phosphatidate(2-).